Automatic matches of the figure's words to Homo sapiens gene names (unchecked): BIN2

Caption: Summary of unigenes in phytohormone signal transduction pathways (referring to the KEGG pathway map04075) in T. hemsleyanum FD-TRs. AUX1, auxin influx carrier; TIR1, transport inhibitor response 1; AUX/IAA, auxin-responsive protein/indole-3-acetic acid; ARF, auxin response factor; GH3, auxin-responsive GH3 gene family; SAUR, small auxin-up RNA family protein; CRE, Arabidopsis histidine kinase 2/3/4 (cytokinin receptor); AHP, histidine-containing phosphotransfer protein; A-ARR, two-component response regulator A-ARR family; B-ARR, two-component response regulator B-ARR family; GID1, gibberellin receptor GID1; GID2, F-box protein GID2; PIF, phytochrome-interacting factor; PYL/PYL, abscisic acid receptor PYR/PYL family; SnRK2, serine/threonine-protein kinase SRK2; ABF, ABA-responsive element binding factor; ETR, ethylene receptor; CTR1, serine/threonine-protein kinase CTR1; MPK6, mitogen-activated protein kinase 6; EIN2, ethylene-insensitive protein 2; EIN3, ethylene-insensitive protein 3; EBF1/2, EIN3-binding F-box protein; ERF, ethylene-responsive transcription factor; BAK1, brassinosteroid insensitive 1-associated receptor kinase 1; BRI1, protein brassinosteroid insensitive 1; BKI1, BRI1 kinase inhibitor 1; BSK, BR-signaling kinase; BSU1, serine/threonine-protein phosphatase BSU1; BIN2, protein brassinosteroid insensitive 2; BZR1/2, brassinosteroid resistant 1/2; TCH4, xyloglucan:xyloglucosyl transferase TCH4; CYCD3, cyclin D3; JAR1, jasmonic acid-amino synthetase; COI-1, coronatine-insensitive protein 1; JAZ, jasmonate ZIM-domain-containing protein; MYC2, transcription factor MYC2; NPR1, regulatory protein NPR1; TGA, transcription factor TGA; PR-1, pathogenesis-related protein 1, Sp, spring; Su, summer; Au, autumn; Wi, winter.
Paper: Seasonal Variation in Transcriptomic Profiling of Tetrastigma hemsleyanum Fully Developed Tuberous Roots Enriches Candidate Genes in Essential Metabolic Pathways and Phytohormone Signaling. Qianqian Xiang, et al. Front Plant Sci. 2021;12:659645. PMC8300961, F9
Pathway figure: Seasonal Variation in Transcriptomic Profiling of Tetrastigma hemsleyanum Fully Developed Tuberous Roots Enriches Candidate Genes in Essential Metabolic Pathways and Phytohormone Signaling
